C1b-C1c:*-C1d:C1a+C5a-C1a+C6a; C5a-C6a:S2a+*-*+O6a:C1b+O5a-C1c+O6a
KEGG reaction class RC02827 (atom-type changes at the reaction centre, the different atoms and the matched atoms)

Substrate-product pairs:
  Propanoyl-CoA / 2-Methylcitrate

Reactions:
  2-Methylcitrate + CoA <=> Propanoyl-CoA + Oxaloacetate + H2O (R00931)

Pathways:
  Propanoate metabolism (rn00640)
  Metabolic pathways (rn01100)
  Microbial metabolism in diverse environments (rn01120)

Orthologs:
  2-methylcitrate synthase [EC:2.3.3.5] (K01659)
  2-methylcitrate synthase [EC:2.3.3.5] (K27797)
